Enzyme: H+-exporting diphosphatase
EC 7.1.3.1
Class: Translocases > Catalysing the translocation of protons > Linked to the hydrolysis of diphosphate
Systematic name: diphosphate phosphohydrolase (H+-transporting)
Also called: H+-PPase; proton-pumping pyrophosphatase; vacuolar H+-pyrophosphatase; hydrogen-translocating pyrophosphatase; proton-pumping dihosphatase

Reaction:
diphosphate + H2O + H+[side 1] = 2 phosphate + H+[side 2]

Substrates:
diphosphate; H2O; H+[side 1]

Products:
phosphate; H+[side 2]

Comment:
This enzyme, found in plants and fungi, couples the energy from diphosphate hydrolysis to active proton translocation across the tonoplast into the vacuole. The enzyme acts cooperatively with cytosolic soluble diphosphatases to regulate the cytosolic diphosphate level.

Orthologs:
H+-translocating diphosphatase (AVP, K23025): Arabidopsis AVP1, VHP2;2, VP2

History:
EC 7.1.3.1 created 2018

References:
Rea PA and Poole RJ. Chromatographic resolution of h-translocating pyrophosphatase from h-translocating ATPase of higher plant tonoplast. Plant Physiol 81:126-9 (1986) PMID:16664761
Sarafian V and Poole RJ. Purification of an h-translocating inorganic pyrophosphatase from vacuole membranes of red beet. Plant Physiol 91:34-8 (1989) PMID:16667022
Hedrich R et al. Comparative studies on the electrical properties of the H+ translocating ATPase and pyrophosphatase of the vacuolar-lysosomal compartment. EMBO J 8:2835-41 (1989) PMID:2479537
Segami S et al. Vacuolar H(+)-Pyrophosphatase and Cytosolic Soluble Pyrophosphatases Cooperatively Regulate Pyrophosphate Levels in Arabidopsis thaliana. Plant Cell 30:1040-1061 (2018) PMID:29691313
